A human disease entry

Pathogens:
Capnocytophaga ochracea

Name of this disease: Capnocytophaga ochracea infection
KEGG disease H01407
Category: Bacterial infectious disease

Capnocytophaga ochracea is a Gram-negative bacterium, capnophilic (CO2-requiring) organism, originally isolated from a human oral cavity. C. ochracea is a normal inhabitant of the human mouth and other non-oral sites and associated with juvenile and adult periodontitis and may cause severe infections in immunocompromised as well as in immunocompetent patients.

Classification:
Human diseases in ICD-11 classification > 01 Certain infectious or parasitic diseases > Pyogenic bacterial infections of the skin or subcutaneous tissues > 1B7Y  Other specified pyogenic bacterial infection of skin or subcutaneous tissue
Human diseases in ICD-11 classification > 13 Diseases of the digestive system > Diseases or disorders of orofacial complex > DA0Z  Diseases or disorders of orofacial complex, unspecified
Genome-based classification of infectious diseases > Bacterial infections > Infections caused by bacteroidetes

Cross-references:
ICD-11: 1B7Y DA0Z
MeSH: D010518

References:
Mavrommatis K et al. Complete genome sequence of Capnocytophaga ochracea type strain (VPI 2845). Stand Genomic Sci 1:101-9 (2009) doi:10.4056/sigs.15195
